Pax9 (MGI:MGI:97493)
Organism: Mus musculus
Type: Gene Ontology causal activity model

Annotated activities:
- Pax9 has DNA-binding transcription factor activity [PMID 10197584]
- Pax9 acts causally upstream of or within regulation of odontogenesis [PMID 20123092]
- Pax9 acts causally upstream of or within face morphogenesis [PMID 20123092]
- Pax9 acts causally upstream of or within positive regulation of transcription by RNA polymerase II (input Nkx2-5) [PMID 15024065]
- Pax9 acts causally upstream of or within cellular response to growth factor stimulus [PMID 9244299]
- Pax9 acts causally upstream of or within animal organ morphogenesis [PMID 10197584]
- Pax9 acts causally upstream of or within regulation of DNA-templated transcription [PMID 10197584]
- Pax9 acts causally upstream of or within endoderm development [PMID 11932925]
- Pax9 acts causally upstream of or within odontogenesis [PMID 20123092]
- Pax9 has protein binding [PMID 15721141]
Other statements:
- Pax9 (part of transcription regulator complex) [PMID 10197584]